An enzyme

## Reaction
salutaridinol 7-O-acetate = thebaine + acetate

## Reactions in KEGG
7-O-Acetylsalutaridinol <=> Thebaine + Acetate (R04769)

## Substrates
salutaridinol 7-O-acetate

## Products
thebaine; acetate

## Pathways
Isoquinoline alkaloid biosynthesis (map00950)
Metabolic pathways (map01100)
Biosynthesis of secondary metabolites (map01110)

The enzyme described above: thebaine synthase
EC 4.2.99.24
Class: Lyases > Carbon-oxygen lyases > Other carbon-oxygen lyases
Systematic name: salutaridinol 7-O-acetate acetate-lyase (thebaine-forming)
Also called: THS

## Comment
Isolated from the plant Papaver somniferum (opium poppy). The reaction occurs spontaneously when the pH is between 8-9, but the enzyme is required at the physiological pH, which is close to 7.

## Orthologs
thebaine synthase (THS, K01742)

## History
EC 4.2.99.24 created 2019

## References
Chen X et al. A pathogenesis-related 10 protein catalyzes the final step in thebaine biosynthesis. Nat Chem Biol 14:738-743 (2018) PMID:29807982
